Folate Metabolism in an unnamed organism
Subsystem of Jerby2010_Liver_Metabolism (BioModels MODEL1009150002), a genome-scale metabolic model of an unnamed organism. It holds 41 reactions and 13 genes.

- 2 H+ + 5,10-Methylenetetrahydrofolate + NADPH → 5-Methyltetrahydrofolate + NADP+ in the cytoplasm. 5,10-methylenetetrahydrofolatereductase (NADPH) (EC 1.5.1.20), encoded by 4524.1.
- 5,10-Methylenetetrahydrofolate + NADP+ ⇌ 5,10-Methenyltetrahydrofolate + NADPH in the mitochondrion. methylenetetrahydrofolate dehydrogenase (NADP), mitochondrial (EC 1.5.1.5), encoded by (25902.1) or (10797.1).
- H2O + 5,10-Methenyltetrahydrofolate ⇌ 10-Formyltetrahydrofolate + H+ in the mitochondrion. methenyltetrahydrifikate cyclohydrolase, mitochondrial (EC 1.5.1.15, 3.5.4.9), encoded by (25902.1) or (10797.1).
- ATP + Formate + 5,6,7,8-Tetrahydrofolate ⇌ 10-Formyltetrahydrofolate + ADP + Phosphate in the mitochondrion. formate-tetrahydrofolate ligase, mitochondrial, encoded by 25902.1.
- 10-Formyltetrahydrofolate + 4 ATP + 4 L-Glutamate → 10-formyltetrahydrofolate-[Glu](5) + 4 ADP + 4 H+ + 4 Phosphate in the mitochondrion. folylpolyglutamate synthetase (10fthf), mitochondrial, encoded by 2356.1.
- 10-formyltetrahydrofolate-[Glu](5) + ATP + L-Glutamate → 10-formyltetrahydrofolate-[Glu](6) + ADP + H+ + Phosphate in the mitochondrion. folylpolyglutamate synthetase (10fthf), mitochondrial, encoded by 2356.1.
- 10-formyltetrahydrofolate-[Glu](6) + ATP + L-Glutamate → 10-formyltetrahydrofolate-[Glu](7) + ADP + H+ + Phosphate in the mitochondrion. folylpolyglutamate synthetase (10fthf), mitochondrial, encoded by 2356.1.
- 5,10-Methylenetetrahydrofolate + NAD+ ⇌ 5,10-Methenyltetrahydrofolate + NADH in the mitochondrion. methylenetetrahydrofolate dehydrogenase (NAD), mitochondrial (EC 1.5.1.15), encoded by 10797.1.
- 5-Formyltetrahydrofolate + ATP → ADP + 5,10-Methenyltetrahydrofolate + Phosphate in the cytoplasm. 5-formethyltetrahydrofolate cyclo-ligase (EC 6.3.3.2), encoded by 10588.1.
- 5,10-Methylenetetrahydrofolate + NADP+ ⇌ 5,10-Methenyltetrahydrofolate + NADPH in the cytoplasm. methylenetetrahydrofolate dehydrogenase (NADP) (EC 1.5.1.5), encoded by 4522.1.
- H2O + 5,10-Methenyltetrahydrofolate ⇌ 10-Formyltetrahydrofolate + H+ in the cytoplasm. methenyltetrahydrofolate cyclohydrolase (EC 1.5.1.15, 3.5.4.9), encoded by (4522.1) or (285216.1) or (80068.1).
- ATP + Formate + 5,6,7,8-Tetrahydrofolate ⇌ 10-Formyltetrahydrofolate + ADP + Phosphate in the cytoplasm. formate-tetrahydrofolate ligase, encoded by (4522.1) or (286297.1).
- 10-Formyltetrahydrofolate + 4 ATP + 4 L-Glutamate → 10-formyltetrahydrofolate-[Glu](5) + 4 ADP + 4 H+ + 4 Phosphate in the cytoplasm. folylpolyglutamate synthetase (10fthf), encoded by 2356.1.
- 10-formyltetrahydrofolate-[Glu](5) + ATP + L-Glutamate → 10-formyltetrahydrofolate-[Glu](6) + ADP + H+ + Phosphate in the cytoplasm. folylpolyglutamate synthetase (10fthf), encoded by 2356.1.
- 10-formyltetrahydrofolate-[Glu](6) + ATP + L-Glutamate → 10-formyltetrahydrofolate-[Glu](7) + ADP + H+ + Phosphate in the cytoplasm. folylpolyglutamate synthetase (10fthf), encoded by 2356.1.
- heptaglutamyl folate (DHF) + H2O → haxglutamyl folate (DHF) + L-Glutamate in the lysosome. Gamma-glutamyl hydrolase (7DHF), lysosomal, encoded by 8836.1.
- haxglutamyl folate (DHF) + H2O → pentaglutamyl folate (DHF) + L-Glutamate in the lysosome. Gamma-glutamyl hydrolase (6DHF), lysosomal, encoded by 8836.1.
- pentaglutamyl folate (DHF) + 4 H2O → 7,8-Dihydrofolate + 4 L-Glutamate in the lysosome. Gamma-glutamyl hydrolase (5DHF), lysosomal, encoded by 8836.1.
- 10-formyltetrahydrofolate-[Glu](7) + H2O → 10-formyltetrahydrofolate-[Glu](6) + L-Glutamate in the lysosome. Gamma-glutamyl hydrolase (10FTHF7GLU), lysosomal, encoded by 8836.1.
- 10-formyltetrahydrofolate-[Glu](6) + H2O → 10-formyltetrahydrofolate-[Glu](5) + L-Glutamate in the lysosome. Gamma-glutamyl hydrolase (10FTHF6GLU), lysosomal, encoded by 8836.1.
- 10-formyltetrahydrofolate-[Glu](5) + 4 H2O → 10-Formyltetrahydrofolate + 4 L-Glutamate in the lysosome. Gamma-glutamyl hydrolase (10FTHF5GLU), lysosomal, encoded by 8836.1.
- pentaglutamyl folate (DHF) + 4 H2O → 7,8-Dihydrofolate + 4 L-Glutamate in the extracellular. Gamma-glutamyl hydrolase (5DHF), extracellular, encoded by 8836.1.
- Folate + NADPH → 7,8-Dihydrofolate + NADP+ in the cytoplasm. folate reductase (EC 1.5.1.3), encoded by 1719.1.
- 4 ATP + 7,8-Dihydrofolate + 4 L-Glutamate → pentaglutamyl folate (DHF) + 4 ADP + 4 H+ + 4 Phosphate in the cytoplasm. folylpolyglutamate synthetase (DHF), encoded by 2356.1.
- pentaglutamyl folate (DHF) + ATP + L-Glutamate → haxglutamyl folate (DHF) + ADP + H+ + Phosphate in the cytoplasm. folylpolyglutamate  synthetase (DHF), encoded by 2356.1.
- haxglutamyl folate (DHF) + ATP + L-Glutamate → heptaglutamyl folate (DHF) + ADP + H+ + Phosphate in the cytoplasm. folylpolyglutamate synthetase (DHF), encoded by 2356.1.
- 7,8-Dihydrofolate + H+ + NADPH ⇌ NADP+ + 5,6,7,8-Tetrahydrofolate in the cytoplasm. dihydrofolate reductase (EC 1.5.1.3), encoded by 1719.1.
- 4 ATP + 4 L-Glutamate + 5,6,7,8-Tetrahydrofolate → pentaglutamyl folate (THF) + 4 ADP + 4 H+ + 4 Phosphate in the cytoplasm. folylpolyglutamate synthetase, encoded by 2356.1.
- pentaglutamyl folate (THF) + ATP + L-Glutamate → hexaglutamyl folate (THF) + ADP + H+ + Phosphate in the cytoplasm. folylpolyglutamate synthetase, encoded by 2356.1.
- hexaglutamyl folate (THF) + ATP + L-Glutamate → heptaglutamyl folate (THF) + ADP + H+ + Phosphate in the cytoplasm. folylpolyglutamate synthetase, encoded by 2356.1.
- 4 ATP + 4 L-Glutamate + 5,6,7,8-Tetrahydrofolate → pentaglutamyl folate (THF) + 4 ADP + 4 H+ + 4 Phosphate in the mitochondrion. folylpolyglutamate synthetase, mitochondrial, encoded by 2356.1.
- pentaglutamyl folate (THF) + ATP + L-Glutamate → hexaglutamyl folate (THF) + ADP + H+ + Phosphate in the mitochondrion. folylpolyglutamate synthetase, mitochondrial, encoded by 2356.1.
- hexaglutamyl folate (THF) + ATP + L-Glutamate → heptaglutamyl folate (THF) + ADP + H+ + Phosphate in the mitochondrion. folylpolyglutamate synthetase, mitochondrial, encoded by 2356.1.
- 5-Formiminotetrahydrofolate + 2 H+ → 5,10-Methenyltetrahydrofolate + Ammonium in the cytoplasm. formimidoyltransferase cyclodeaminase (EC 4.3.1.4), encoded by (10841.1) or (10841.2).
- pentaglutamyl folate (THF) + 4 H2O → 4 L-Glutamate + 5,6,7,8-Tetrahydrofolate in the extracellular. Gamma-glutamyl hydrolase (5THF), extracellular, encoded by 8836.1.
- heptaglutamyl folate (THF) + H2O → hexaglutamyl folate (THF) + L-Glutamate in the lysosome. Gamma-glutamyl hydrolase (7THF), lysosomal, encoded by 8836.1.
- hexaglutamyl folate (THF) + H2O → pentaglutamyl folate (THF) + L-Glutamate in the lysosome. Gamma-glutamyl hydrolase (6THF), lysosomal, encoded by 8836.1.
- pentaglutamyl folate (THF) + 4 H2O → 4 L-Glutamate + 5,6,7,8-Tetrahydrofolate in the lysosome. Gamma-glutamyl hydrolase (5THF), lysosomal, encoded by 8836.1.
- 4 ATP + 7,8-Dihydrofolate + 4 L-Glutamate → pentaglutamyl folate (DHF) + 4 ADP + 4 H+ + 4 Phosphate in the mitochondrion. folylpolyglutamate synthetase (DHF), mitochondrial, encoded by 2356.1.
- pentaglutamyl folate (DHF) + ATP + L-Glutamate → haxglutamyl folate (DHF) + ADP + H+ + Phosphate in the mitochondrion. folylpolyglutamate  synthetase (DHF), mitochondrial, encoded by 2356.1.
- haxglutamyl folate (DHF) + ATP + L-Glutamate → heptaglutamyl folate (DHF) + ADP + H+ + Phosphate in the mitochondrion. folylpolyglutamate synthetase (DHF), mitochondrial, encoded by 2356.1.